CP 199331
Cavia porcellus, Comparative Toxicogenomics Database, MeSH C122099

Interactions in context:
- CP 199331 binds to and results in decreased activity of CYSLTR1 protein (PMID 10509933)
